Pik3cd: innate immunity interactions
Curated in InnateDB. Organism: Mus musculus.

Eras physically interacts with Pik3cd (physical interaction). anti tag coimmunoprecipitation, embryonic stem cell line, PMID 12774123
Pik3cd interacts with Tlr4 (physical association). anti bait coimmunoprecipitation, macrophage, ascites, PMID 25022365
Pik3cd physically interacts with Hras1 (physical interaction). two hybrid, PMID 9235916
Pik3cd physically interacts with PIK3R1 (physical interaction). gst pull down, PMID 9235916; pull down, PMID 21827948
Pik3r1 physically interacts with Pik3cd (physical interaction). coimmunoprecipitation, fibroblast, PMID 9819398